MNXR170320: reaction in the MetaNetX namespace

Reaction: 2-hydroxyhexadecanoyl-CoA (MNXM101118) + CO2 (MNXM13) + succinate (MNXM25) = hexadecanoyl-CoA (MNXM1106160) + 2-oxoglutarate (MNXM1368744) + O2 (MNXM735438)
Mass and charge balanced.
Compounds:
- 2-hydroxyhexadecanoyl-CoA (MNXM101118; chebi:74115), C37H62N7O18P3S, charge -4, SMILES CCCCCCCCCCCCCCC(O)C(=O)SCCNC(=O)CCNC(=O)[C@H](O)C(C)(C)COP(=O)([O-])OP(=O)([O-])OC[C@H]1O[C@@H](N2C=NC3=C2N=CN=C3N)[C@H](O)[C@@H]1OP(=O)([O-])[O-]
- CO2 (MNXM13; chebi:16526), CO2, charge 0, SMILES O=C=O
- succinate (MNXM25; chebi:30031), C4H4O4, charge -2, SMILES O=C([O-])CCC(=O)[O-]
- hexadecanoyl-CoA (MNXM1106160; chebi:57379), C37H62N7O17P3S, charge -4, SMILES CCCCCCCCCCCCCCCC(=O)SCCNC(=O)CCNC(=O)[C@H](O)C(C)(C)COP(=O)([O-])OP(=O)([O-])OC[C@H]1O[C@@H](N2C=NC3=C2N=CN=C3N)[C@H](O)[C@@H]1OP(=O)([O-])[O-]
- 2-oxoglutarate (MNXM1368744; chebi:16810), C5H4O5, charge -2, SMILES O=C([O-])CCC(=O)C(=O)[O-]
- O2 (MNXM735438; chebi:15379), O2, charge 0, SMILES O=O

The same reaction in each source database:
- Rhea 54596: hexadecanoyl-CoA + 2-oxoglutarate + O2 = 2-hydroxyhexadecanoyl-CoA + succinate + CO2
